Organism: Homo sapiens

Regulation collected from pathway and interaction resources:
Signalling regulators without a cited paper, each activates [this gene product]: NFIA, NFIB, NFIC, NFIX, SSB [Wang]
Binding partners, no direction known: BRF1 [HPRD, SPIKE; PMID 9171375, 16713569]; ERG28 [HPRD, SPIKE; PMID 16169070]; KAT5 [HPRD, SPIKE; PMID 16169070]; LRIF1 [HPRD, SPIKE; PMID 16169070]; POLR2E [HINT, Wang; PMID 33558764, 33961781, 35271311]; POLR2F [HINT, Wang; PMID 26496610, 33961781, 35271311]; POLR2L [HINT, Wang; PMID 33961781, 35271311]; POLR3A [HINT, Wang; PMID 33558764, 33558766, 33674783, 34675218, 35271311, 37165065]; POLR3B [HINT, Wang; PMID 33674783, 35271311, 37165065]; POLR3D [HINT, Wang; PMID 20154270, 33961781, 35271311]; POLR3E [HINT, Wang; PMID 26496610, 33961781, 35271311, 37165065]; POLR3G [HINT, InnateDB, IntAct; PMID 19631370, 20154270, 33558764, 33558766, 33674783, 34675218, 35271311, 37165065]; POLR3GL [HINT, IntAct; PMID 20154270, 33961781, 35271311]; POLR3H [HINT, Wang; PMID 33961781, 35271311]; STC2 [HPRD, SPIKE; PMID 16169070]; WDR89 [HPRD, SPIKE; PMID 16169070, 17145710]

Intercellular roles and location: intracellular

Target: POLR3F
Identifier: Q9H1D9
Protein name: DNA-directed RNA polymerase III subunit RPC6